Citrate cycle (TCA cycle) /// Pyruvate metabolism in an organism that the file does not name
Subsystem of OptFlux repository model iCM925, a genome-scale metabolic model of an organism that the file does not name. It holds 1 reaction and 1 gene.

1. Pyruvate carboxylase, EC 6.4.1.1
   atp + hco3 + pyr -> adp + h + oaa + pi  (cytoplasm)
   Genes: Cbei_4960